A biochemical reaction

Equation:
(2S)-2-Nitrobutanedioate <=> Fumarate + Nitrite

Compounds:
  Nitrite (C00088, HNO2)
  Fumarate (C00122, C4H4O4)
  (2S)-2-Nitrobutanedioate (C22388, C4H5NO6)

Pathways:
  Biosynthesis of various antibiotics (map00998)
  Metabolic pathways (map01100)
  Biosynthesis of secondary metabolites (map01110)

Modules:
  Cremeomycin biosynthesis, aspartate/3,4-AHBA => cremeomycin (M00951)

The reaction described above: 2-nitrobutanedioate lyase (fumarate-forming)
KEGG reaction R12947

Enzymes:
  nitrosuccinate lyase (EC 4.3.99.5)

Orthologs:
  nitrosuccinate lyase (creD, K25597)
